Organism: Sphingopyxis alaskensis (strain DSM 13593 / LMG 18877 / RB2256) (Sphingomonas alaskensis)

Member: Thymidylate synthase, gene thyA (Sala_1332), UniProt Q1GTH6, EC 2.1.1.45
  dUMP + (6R)-5,10-methylene-5,6,7,8-tetrahydrofolate = 7,8-dihydrofolate + dTMP [RHEA:12104]
  Location: Cytoplasm
  Function: Catalyzes the reductive methylation of 2'-deoxyuridine-5'-monophosphate (dUMP) to 2'-deoxythymidine-5'-monophosphate (dTMP) while utilizing 5,10-methylenetetrahydrofolate (mTHF) as the methyl donor and reductant in the reaction, yielding dihydrofolate (DHF) as a by-product. This enzymatic reaction provides an intracellular de novo source of dTMP, an essential precursor for DNA biosynthesis.
  Evidence for the pathway: by sequence model

Pathway: dTTP biosynthesis (pyrimidine metabolism) in Sphingopyxis alaskensis (strain DSM 13593 / LMG 18877 / RB2256) (Sphingomonas alaskensis).
